Organism: Bacillus subtilis subsp. subtilis str. 168
Source: CollecTF

Repressed targets (2):
Operon BSU08240 to BSU08230
  - catE (BSU08240), catechol-2,3-dioxygenase subunit: site TTACTTGACGTAA at NC_000964.3:897512-897524, Beta-gal reporter assay, DNA-array expression analysis, DNAse footprinting, EMSA, MALDI-TOF Mass Spectrometry, Multiple sequence alignment (MSA), Northern blot, Site directed mutagenesis, Western blot (quantitative) expression analysis, PMID 20639328
  - catD (BSU08230), catechol-2,3-dioxygenase membrane subunit: site TTACATTAAGTAA at NC_000964.3:897548-897560, Beta-gal reporter assay, DNA-array expression analysis, DNAse footprinting, EMSA, MALDI-TOF Mass Spectrometry, Multiple sequence alignment (MSA), Northern blot, Site directed mutagenesis, Western blot (quantitative) expression analysis, PMID 20639328

Regulon: CatR regulon
Regulator gene: O32238, transcriptional regulator of catechol dioxygenase
